Thiamine diphosphate biosynthesis in Mycobacterium bovis (strain BCG / Pasteur 1173P2)

Class: Cofactor biosynthesis

Member: Phosphomethylpyrimidine synthase, gene thiC (BCG_0462c), UniProt A1KFP5, EC 4.1.99.17
  5-amino-1-(5-phospho-beta-D-ribosyl)imidazole + S-adenosyl-L-methionine = 4-amino-2-methyl-5-(phosphooxymethyl)pyrimidine + CO + 5'-deoxyadenosine + formate + L-methionine + 3 H(+) [RHEA:24840]
  Cofactors: [4Fe-4S] cluster
  Evidence for the pathway: by sequence model
Member: Thiazole synthase, gene thiG (BCG_0456), UniProt A1KFN9, EC 2.8.1.10
  [ThiS sulfur-carrier protein]-C-terminal-Gly-aminoethanethioate + 2-iminoacetate + 1-deoxy-D-xylulose 5-phosphate = [ThiS sulfur-carrier protein]-C-terminal Gly-Gly + 2-[(2R,5Z)-2-carboxy-4-methylthiazol-5(2H)-ylidene]ethyl phosphate + 2 H2O + H(+) [RHEA:26297]
  Location: Cytoplasm
  Evidence for the pathway: by sequence model

Sub-pathway: thiamine phosphate from 4-amino-2-methyl-5-diphosphomethylpyrimidine and 4-methyl-5-(2-phosphoethyl)-thiazole
Step 1 of 1: Thiamine-phosphate synthase, gene thiE (BCG_0453c), UniProt A1KFN6, EC 2.5.1.3
  2-[(2R,5Z)-2-carboxy-4-methylthiazol-5(2H)-ylidene]ethyl phosphate + 4-amino-2-methyl-5-(diphosphooxymethyl)pyrimidine + 2 H(+) = thiamine phosphate + CO2 + diphosphate [RHEA:47844]
  2-(2-carboxy-4-methylthiazol-5-yl)ethyl phosphate + 4-amino-2-methyl-5-(diphosphooxymethyl)pyrimidine + 2 H(+) = thiamine phosphate + CO2 + diphosphate [RHEA:47848]
  4-methyl-5-(2-phosphooxyethyl)-thiazole + 4-amino-2-methyl-5-(diphosphooxymethyl)pyrimidine + H(+) = thiamine phosphate + diphosphate [RHEA:22328]
  Cofactors: Mg(2+)
  Evidence for the pathway: by sequence model
